Pathway: Organosulfur degradation
Organism: Xenopus laevis (African clawed frog)

Class: Organosulfur degradation

Member: Methanethiol oxidase, gene selenbp1-a, UniProt Q52KZ7, EC 1.8.3.4
  methanethiol + O2 + H2O = hydrogen sulfide + formaldehyde + H2O2 + H(+) [RHEA:11812]
  Location: Nucleus. Cytoplasm, cytosol. Membrane; Peripheral membrane protein
  Evidence for the pathway: by similarity
Member: Methanethiol oxidase, gene selenbp1-b, UniProt Q6DCH7, EC 1.8.3.4
  methanethiol + O2 + H2O = hydrogen sulfide + formaldehyde + H2O2 + H(+) [RHEA:11812]
  Location: Nucleus. Cytoplasm, cytosol. Membrane; Peripheral membrane protein
  Evidence for the pathway: by similarity
